Regulon: FMN regulon
Species: Lactobacillus sakei subsp. sakei 23K
Database: RegPrecise 3
Biological process: Riboflavin biosynthesis
Effector: Flavin mononucleotide
Regulator family: RF00050
Regulog: FMN - Lactobacillaceae
Regulator type: RNA regulatory element
Size: 1 genes in 1 operons
Method: comparative genomics reconstruction; positions are relative to the first gene's start codon

Regulated operons:
Operon ribU
  Element: GGTTCGTCTTCAGGG... at -260 (score 101.5)
  ribU (LSA1023): Substrate-specific component RibU of riboflavin ECF transporter
